The Nicotinamide Ribonucleoside (NR) Uptake Permease (PnuC) Family (TC 4.B.1)

Transporter Classification Database family. Class 4: Group Translocators; subclass 4.B: Nicotinamide ribonucleoside uptake transporters. 9 transport systems.

4.B.1.1.1  The (putative) ATP-dependent, NMN synthesizing, nicotinamide nucleoside phosphorylating, group translocator, PnuC/NadR
Example: PnuC/NadR of Salmonella typhimurium PnuC (P24520) NadR (AAL23395) [Bacteria]
Substrates: N-glycosylnicotinamide
Proteins: nadR (P24518) - Trifunctional NAD biosynthesis/regulator protein NadR - Salmonella typhimurium (strain LT2 / SGSC1412 / ATCC 700720) - Membrane / Peripheral membrane protein; pnuC (P24520) - Nicotinamide riboside transporter PnuC - Salmonella typhimurium (strain LT2 / SGSC1412 / ATCC 700720) - 7 TMS
PMIDs: 2198247, 11677609, 1991723
Pfam: PF01381, PF04973

4.B.1.1.2  The (putative) ATP-dependent nicotinamide nucleoside phosphorylating group translocator, PnuC/NadRBacteriaPnuC/NadR of Haemophilus influenzae PnuC (AAX88086) NadR (P44308)
Substrates: N-glycosylnicotinamide
Proteins: nadR (P44308) - Bifunctional NAD biosynthesis protein NadR - Haemophilus influenzae (strain ATCC 51907 / DSM 11121 / KW20 / Rd) - Cell inner membrane / Multi-pass membrane protein; Q4QLL1 - PnuC; Nicotinamide riboside transporter - Haemophilus influenzae - 8 TMS - Cell inner membrane / Multi-pass membrane protein
Structures: 1LW7
PMIDs: 15968074, 7542800
Pfam: PF04973

4.B.1.1.3  PnuC homologoue (214aas; 6 TMSs?)
Example: PnuC homologue of Streptomyces coelicolor (Q9EWJ7) [Bacteria]
Substrates: N-glycosylnicotinamide
Protein: Q9EWJ7 - Putative integral membrane protein - streptomyces coelicolor - 4 TMS - Membrane / Multi-pass membrane protein
PMIDs: 12000953
Pfam: PF04973

4.B.1.1.4  The putative thiamin porter, PnuT. Regulated by TPP riboswitch (Rodionov et al. 2002)
Example: PnuT of Shewanella oneidensis (Q8EDN0) [Proteobacteria]
Substrates: thiamine(1+)
Protein: Q8EDN0 - Transporter, putative - shewanella oneidensis - 7 TMS - Cell membrane / Multi-pass membrane protein
PMIDs: 12368813
Pfam: PF04973

4.B.1.1.5  Riboflavin porter, PnuX. Regulated by FMN riboswitch (Vitreschak et al. 2002). PnuX was biochemically characterized (Vogl et al. 2007). Transport by PnuX was not energy dependent and had high apparent affinity for riboflavin (K(m) 11 microM).
Example: PnuX of Corynebacterium glutamicum (Q8NU75) [Actinobacteria]
Substrates: riboflavin
Protein: Q8NU75 - Nicotinamide mononucleotide transporter - corynebacterium glutamicum - 7 TMS - Cell membrane / Multi-pass membrane protein
PMIDs: 12948626
Pfam: PF04973

4.B.1.1.6  The putative deoxynucleoside porter, PnuN. Regulated by NrdR repressor (Rodionov and Gelfand 2005)
Example: PnuN of Enterococcus faecalis (Q837U1) [Lactobacillales]
Substrates: 2'-deoxyribonucleoside
Protein: Q837U1 - Nicotinamide mononucleotide transporter PnuC, putative - enterococcus faecalis - 8 TMS - Cell membrane / Multi-pass membrane protein
PMIDs: 12663927
Pfam: PF04973

4.B.1.1.7  Putative nicotinamine riboside transporter, PnuC of 409 aas and 9 TMSs in a 1 + 8 TMS arrangement with an N-terminal hydrophilic domain.
Example: PnuC of Faecalitalea cylindroides
Protein: D4JCL4 - Nicotinamide mononucleotide transporter PnuC - Faecalitalea cylindroides T2-87 - 9 TMS

4.B.1.1.8  Putative nicotinamide mononucleotide transporter of 228 aas and 8 TMSs in a 4 + 4 TMS arrangement.
Example: PnuC homologue of Bacillus phage PBC2
Protein: AKQ08367.1 - nicotinamide mononucleotide transporter - Bacillus phage PBC2 - 8 TMS

4.B.1.2.1  PnuC homolgoue (239aas, 8 TMSs) (TMSs 1-8 exhibit sequence similarity with TMSs 1-8 of 2.A.3.8.13).
Example: PnuC homologue of Lactobacillus antri (C8P3X6) [Bacteria]
Substrates: N-ribosylnicotinamide
Protein: C8P3X6 - Putative uncharacterized protein - lactobacillus antri dsm 16041 - 8 TMS - Membrane / Multi-pass membrane protein
Pfam: PF04973